2,8-dichlorodibenzo-4-dioxin
Rattus norvegicus, Comparative Toxicogenomics Database, MeSH C068993

Interactions in context:
- CYP1A1 protein affects the metabolism of [2,7-dichlorodibenzo-4-dioxin co-treated with 2,8-dichlorodibenzo-4-dioxin] (PMID 15812643)
